MNXR149043: Cyanoglycoside glucohydrolase

Reaction: D-glucose + Cyanohydrin = Cyanoglycoside + H2O
Mass and charge balanced.
Compounds:
- D-glucose (MNXM1364061; chebi:4167), C6H12O6, charge 0, SMILES OC[C@H]1OC(O)[C@H](O)[C@@H](O)[C@@H]1O
- Cyanohydrin (MNXM728224; seedM:cpd12754), C2HNO*2, charge 0, SMILES [*]C([*])(O)C#N
- Cyanoglycoside (MNXM7214; chebi:3980), C8H11NO6*2, charge 0, SMILES [*]C([*])(C#N)O[C@@H]1O[C@H](CO)[C@@H](O)[C@H](O)[C@H]1O
- H2O (WATER; mnx:WATER), H2O, charge 0, SMILES [H]O[H]
EC numbers: 3.2.1.21 (beta-glucosidase)

The same reaction in each source database:
- ModelSEED rxn06823 (Cyanoglycoside glucohydrolase; R04949): H2O + Cyanoglycoside = D-Glucose + Cyanohydrin
- ModelSEED rxn32423 (Cyanoglycoside glucohydrolase; rxn855_p): H2O + Cyanoglycoside = D-Glucose + Cyanohydrin
- ModelSEED rxn32425 (Cyanoglycoside glucohydrolase; rxn855_v): H2O + Cyanoglycoside = D-Glucose + Cyanohydrin
